Reaction: Digalactosylceramide (MNXM732115) [side 1] = Digalactosylceramide (MNXM732115) [side 2]
Mass and charge balanced. Transport between compartments.

The same reaction in each source database:
- BiGG: Digalactosylceramide [Golgi] = Digalactosylceramide [cytosol]
- BiGG: Digalactosylceramide [lysosome] = Digalactosylceramide [cytosol]

Names: Digalside hs intracellular transport

Source identifiers: BiGG DIGALSIDEtg_cho, BiGG DIGALSIDEtl_cho
MetaNetX MNXR97462
